MNXR191571: Aconitate hydratase

Reaction: citrate = isocitrate(3-)
Mass and charge balanced.
Compounds:
- citrate (MNXM1107752; chebi:16947), C6H5O7, charge -3, SMILES O=C([O-])CC(O)(CC(=O)[O-])C(=O)[O-]
- isocitrate(3-) (MNXM89661; chebi:16087), C6H5O7, charge -3, SMILES O=C([O-])CC(C(=O)[O-])C(O)C(=O)[O-]
EC numbers: 4.2.1.3 (aconitate hydratase)

The same reaction in each source database:
- BiGG ACONT (Aconitate hydratase): Isocitrate = Citrate
- BiGG ACONTm (Aconitate hydratase): Isocitrate = Citrate
- BiGG ACONTx (Aconitate hydratase, glyoxysome): Isocitrate = Citrate
- KEGG R01324 (citrate hydroxymutase): Citrate <=> Isocitrate
- SABIO-RK 272: Citrate = Isocitrate
- ModelSEED rxn00973 (citrate hydroxymutase; Aconitate hydratase; R01324; aconitase; citrate hydro-lyase): Citrate = Isocitrate
- ModelSEED rxn30082 (Aconitate hydratase, mitochondrial; ACO1; Aconitate hydratase; aconitase; citrate hydro-lyase; citrate hydroxymutase): Citrate = Isocitrate
- ModelSEED rxn34190 (Aconitate hydratase, glyoxysome; Aconitate hydratase; R_ACONTg; aconitase; citrate hydro-lyase; citrate hydroxymutase): Citrate = Isocitrate
- ModelSEED rxn35518 (Aconitate hydratase, glyoxysome; Aconitate hydratase; R_ACONTx; aconitase; citrate hydro-lyase; citrate hydroxymutase): Citrate = Isocitrate
- VMH ACONT: Citrate => Isocitrate
- VMH ACONTm: Citrate => Isocitrate
